Organism: Escherichia coli K-12 MG1655
EC: 5.6.2.3
Location: Cytoplasmic
General function: Replication, recombination and repair
Specific function: Participates in initiation and elongation during chromosome replication; it exhibits DNA-dependent ATPase activity and contains distinct active sites for ATP binding, DNA binding, and interaction with dnaC protein, primase, and other prepriming proteins

Reactions:
ADP + Phosphate + 4 Hydrogen ion + Heme + Nickel(2+) + Iron chelate + Taurine + Molybdate + Magnesium + Fe3+ + Potassium + Polyamine + vitamin B12 + Sulfate + glycerol-3-phosphate + Phosphonate + D-Maltose <=> Adenosine triphosphate + 3 Hydrogen ion + Water (R00086; PMID 21988831)

Metabolites:
Adenosine triphosphate; ADP; Inorganic phosphate; Water

Gene Ontology:
Function: adenyl nucleotide binding; adenyl ribonucleotide binding; ATP binding; binding; catalytic activity; DNA binding; DNA helicase activity; helicase activity; hydrolase activity; hydrolase activity, acting on acid anhydrides; hydrolase activity, acting on acid anhydrides, in phosphorus-containing anhydrides; nucleic acid binding; nucleoside binding; nucleoside-triphosphatase activity; nucleotide binding; purine nucleoside binding; pyrophosphatase activity
Process: cellular macromolecule metabolic process; DNA metabolic process; DNA replication; macromolecule metabolic process; metabolic process

References:
PMID 8265357, PMID 9278503, PMID 16738553, PMID 6323420, PMID 10404597

Protein: Replicative DNA helicase (dnaB, b4052, UniProt P0ACB0)